MNXR150096: R07859

Reaction: Lecithin + H2O = 2-Lysolecithin + (9Z,12Z,15Z)-octadecatrienoate
Not balanced or not checked.
Compounds:
- Lecithin (MNXM1107699; seedM:cpd11624), C10H18NO8P*2, charge 0, SMILES [*]C(=O)OCC(COP(=O)([O-])OCC[N+](C)(C)C)OC([*])=O
- H2O (WATER; mnx:WATER), H2O, charge 0, SMILES [H]O[H]
- 2-Lysolecithin (MNXM1108000; seedM:cpd02601), C9H19NO7P*, charge 0, SMILES [*]C(=O)OCC(O)COP(=O)([O-])OCC[N+](C)(C)C
- (9Z,12Z,15Z)-octadecatrienoate (MNXM1108303; chebi:32387), C18H29O2, charge -1, SMILES CC/C=C\C/C=C\C/C=C\CCCCCCCC(=O)[O-]
EC numbers: 3.1.1.4 (phospholipase A2)

The same reaction in each source database:
- ModelSEED rxn07649 (R07859): H2O + Lecithin = 2-Lysolecithin + Linolenate
